APC truncation mutants are not K63 polyubiquitinated

Organism: Homo sapiens
Source: Reactome R-HSA-5467333

Parent pathway: Signaling by APC mutants

APC has been shown to be reversibly modified with K63-linked polyubiquitin chains. This modification is required for the assembly of the destruction complex and subsequent degradation of beta-catenin in the absence of WNT ligand. K63-polyubiquitination of APC is lacking in a number of colorectal cancer cell lines expressing truncated forms of APC, and these lines have aberrantly high beta-catenin levels and WNT pathway activation (Tran and Polakis, 2012).
PMID: 22761442

Steps:

Reaction 1: APC truncation mutants are not K63 polyubiquitinated
APC is K63 polyubiquitinated in the absence of WNT signal and this modification correlates with AXIN binding. Depletion of AXIN or beta-catenin by RNAi abrogates APC polyubiquitination, as does inhibition of GSK3 kinase activity, suggesting that polyubiquitination depends on the assembly of a functional destruction complex. WNT3A pathway activation promotes a loss of APC-AXIN interaction concurrent with loss of APC polyubiquitination (Tran and Polakis, 2012).
Polyubiquitination of APC is lost in a number of human cancer cell lines that express truncated forms of APC and which show hyperactivation of the WNT signaling pathway (Tran and Polakis, 2012). The loss of APC polyubiquitination in these lines may reflect the fact that the APC mutants are compromised in their ability to interact with AXIN due to truncation/loss of the AXIN-binding SAMP repeats (Spink et al, 2000); alternately, the truncations may remove as-yet unidentified polyubiquitination sites. APC polyubiquitination is also lost in cancer lines carrying mutations in AXIN that disrupt interaction with GSK3 as well as in cell lines with phosphodegron mutations of beta-catenin (Tran and Polakis, 2012).
Failed reaction: it does not take place, and no products form. Normal inputs: APC polyubiquitination mutants
Compartment: cytosol
Where:
  APC polyubiquitination mutants = any of APC F1197*, APC Q1338*, APC I1417 fs*2, APC E1554*, APC S811*
  APC I1417 fs*2: with Replacement of residues 1417 to 1417 by L
PMID: 22761442

Genes (1): APC